Endocrine tissues
Organism: Homo sapiens
Source: UniProt tissue, tissue

Members (3):
- HEXIM1, JAKMIP3, NISCH